A drug

Properties:
Formula: C8H7O2. Na
Exact mass: 158.0344
Mol weight: 158.13

Efficacy:
Antihyperammonemic

Name of this drug: Sodium phenylacetate (JAN/USAN)
KEGG drug D05867

Comment:
Component of Ammonul (TN)
Product (mixture): D10205<US>

Cross-references:
CAS: 114-70-5
PubChem: 47207528
LigandBox: D05867
NIKKAJI: J27.641C
